MNXR200631: tetraacyldisaccharide 4'-kinase

Reaction: lipid A disaccharide (H. pylori) + ATP = lipid IVA (H. pylori) + H(+) + ADP
Mass and charge balanced.
EC numbers: 2.7.1.130 (tetraacyldisaccharide 4'-kinase)

The same reaction in each source database:
- MetaCyc RXN2DNV-3: lipid A disaccharide (H. pylori) + ATP => lipid IVA (H. pylori) + ADP + H+
